YKR005C (SGD:S000001713)
GO-CAM causal activity model. Organism: Saccharomyces cerevisiae S288C.

Annotated activities:
- YKR005C has no recorded biological process [GO_REF:0000015]
- YKR005C has no recorded molecular function [GO_REF:0000015]
Other statements:
- YKR005C (located in mitochondrion) [PMID 24390141]